EC 3.4.22.14: actinidain (BRENDA) (part 1 of 2)
Reaction: Similar to that of papain
Class: Hydrolases > Acting on peptide bonds (peptidases) > Cysteine endopeptidases
Synonyms: actinidin, actinidia anionic protease, proteinase A2 of Actinidia chinensis, mercaptoproteinase A2, actinidain, Act d 1, ACT1A-1, ACT1A-2, Actd1

Protein:
- Actinidia chinensis, Actinidia deliciosa, Actinidia deliciosa cv. Hayward [Brocklehurst 1989, Sugiyama 1996, Salih 1987, Kaneda 1987, Baker 1981, Brocklehurst 1981, Baker 1980a, Baker 1980b, Carne 1978, Boland 1973, McDowall 1973, Baker 1977, Baker 1976, Baker 1973, Boland 1972, McDowall 1970, Auerswald 1996, Lindahl 1992, Reid 1998, Tello-Solis 1995, Varughese 1992, Pastorello 1998, Morimoto 2004, Reid 2004, Gul 2006]
- further papers [Morimoto 2006, Lucas 2007, Stepek 2006, Palacin 2008, Tuppo 2008, Bublin 2008, Morimoto 2009, Kunii 2010, Chalabi 2014, Grozdanovic 2013, Puglisi 2014, Cavic 2014, Homaei 2015, Dearman 2014, Grozdanovic 2014]
- Lindl. var. deliciosa Hayward; Actinidia deliciosa [Nieuwenhuizen 2007]
- cultivar Hayward; Actinidia deliciosa [Grozdanovic 2012, Cavic 2012]
- cultivar Hiward; Actinidia chinensis [Aminlari 2009]
- var. deliciosa Hort16A and EM4; Actinidia chinensis [Nieuwenhuizen 2007]
- variety Hayward; Actinidia deliciosa [Nieuwenhuizen 2012]
- variety YellowA; Actinidia chinensis [Nieuwenhuizen 2012]
- A5HII1; Actinidia deliciosa [Mostafaie 2008, Martin 2017, Ahmad 2019, Zhu 2018]
- A5HII1 (Hayward cv); Actinidia deliciosa [Grozdanovic 2016]
- A5HII2 (sarunashi or hardy kiwi); Actinidia arguta [Yogavel 2010]
- ACT1A (P00785); Actinidia chinensis [Lee 2007, Oberhuber 2008, Mugita 2017]
- ACT1A (P00785) (cultivar Hayward); Actinidia chinensis [Bublin 2010]

Natural substrates and products:
- actinidain, from the juice of kiwi fruit, has no detrimental effect on either the motility of Trichuris muris or the nematode cuticle; Actinidia chinensis [Stepek 2006]
- digestibility of kiwifruit allergens, actinidin (Act d 1) and thaumatin-like protein (Act d 2), is assessed using an in vitro digestion system that approximates physiological conditions with respect to the passage of food through the stomach into the duodenum: Act d 1 precipitates in simulated gastric fluid at pH 2 and digestion of the aggregated protein proceeds slowly. The residual precipitate redissolves completely in simulated duodenal fluid at pH 6.5 and is partially digested. Act d 1 and Act d 2 display nearly unchanged IgE binding abilities; Actinidia deliciosa [Bublin 2008]
- casein + H2O -> ?; Actinidia deliciosa [Grozdanovic 2012]
- Gelatin + H2O -> ?; Actinidia deliciosa [Grozdanovic 2012]
- kiwellin + H2O -> KiTH + kissper (in vitro treatment of purified kiwellin, an allergenic protein formerly isolated from green kiwi fruit, with the protease actinidin from green kiwi fruit originates KiTH, a 20 kDa protein with 100% identity with the C-terminal region of kiwellin, and kissper, a described pore-forming peptide); Actinidia deliciosa [Tuppo 2008]

Substrates and products:
- actinidin compared with type II or IV collagenase isolated from intact human umbilical vein endothelial cells, hepatocytes, and thymic epithelial cells with viability more than 90%; Actinidia deliciosa [Mostafaie 2008]
- the SDSPAGE profile of cream milk treated with actinidin reveals that both caseins, whey proteins and MFGF proteins are sharply digested by the enzyme; Actinidia deliciosa [Puglisi 2014]
- the interplay of electrostatic and binding interactions determine the active center chemistry and catalytic activity; Actinidia chinensis [Brocklehurst 1989]
- 2-(acetamido)ethylene 2'-pyridyl disulfide + H2O -> ? (reactivity probe, analysis of temperature-dependence of reaction kinetics); Actinidia chinensis [Gul 2006]
- 2-(acetoxy)ethylene 2'-pyridyl disulfide + H2O -> ? (reactivity probe, analysis of temperature-dependence of reaction kinetics); Actinidia chinensis [Gul 2006]
- 2-(N'-acetyl-D-phenylalanyl)hydroxyethylene 2'-pyridyl disulfide + H2O -> ? (reactivity probe, analysis of temperature-dependence of reaction kinetics); Actinidia chinensis [Gul 2006]
- 2-(N'-acetyl-D-phenylalanylamino)ethylene 2'-pyridyl disulfide + H2O -> ? (reactivity probe, analysis of temperature-dependence of reaction kinetics); Actinidia chinensis [Gul 2006]
- 2-(N'-acetyl-L-phenylalanyl)hydroxyethylene 2'-pyridyl disulfide + H2O -> ? (reactivity probe, analysis of temperature-dependence of reaction kinetics); Actinidia chinensis [Gul 2006]
- 2-(N'-acetyl-L-phenylalanylamino)ethylene 2'-pyridyl disulfide + H2O -> ? (reactivity probe, analysis of temperature-dependence of reaction kinetics); Actinidia chinensis [Gul 2006]
- acetyl-Gly p-nitrophenyl ester + H2O -> acetyl-Gly + 4-nitrophenol; Actinidia chinensis [Baker 1980a]
- acetyl-Gly-Lys methyl ester + H2O -> acetyl-Gly-Lys + methanol; Actinidia chinensis [Baker 1980a]
- acetyl-Lys methyl ester + H2O -> acetyl-Lys + methanol; Actinidia chinensis [Baker 1980a]
- acid-soluble collagen + H2O -> ?; Actinidia deliciosa [Morimoto 2009]
- amylase + H2O -> ? (human salivary amylase is highly susceptible to digestion with actinidin. 83% of amylase function is lost within a 5 minutes incubation period at 37°C in mixtures of 1 part kiwifruit: 3 parts saliva); Actinidia deliciosa [Martin 2017]
- atelocollagen + H2O -> ? (product: actinaidin cleaves the atelocollagen molecule at specific sites on the inside of the interstrand cross-linking peptides. The actinidain-processed atelocollagen shows only monomeric alpha1 and alpha2 chains, with no beta and gamma chains, atelocollagen retains its typical triple helical structure); Actinidia deliciosa [Morimoto 2004]
- benzoyl-Arg 4-nitroanilide + H2O -> benzoyl-Arg + 4-nitroaniline; Actinidia chinensis [Baker 1980a]
- benzoyl-Arg ethyl ester + H2O -> benzoyl-Arg + ethanol; Actinidia chinensis [Baker 1980a]
- benzoyl-Gly p-nitrophenyl ester + H2O -> benzoyl-Gly + p-nitrophenol; Actinidia chinensis [Baker 1980a]
- Benzoyl-L-Arg ethyl ester + H2O -> Benzoyl-L-Arg + ethanol; Actinidia chinensis [McDowall 1970]
- benzoyl-L-Lys methyl ester + H2O -> benzoyl-L-Lys + methanol; Actinidia chinensis [Baker 1980a]
- benzyloxycarbonyl 4-nitrophenyl ester + H2O -> benzyl formate + 4-nitrophenol; Actinidia chinensis [Baker 1980a]
- benzyloxycarbonyl-Gly p-nitrophenyl ester + H2O -> benzyloxycarbonyl-Gly + p-nitrophenol; Actinidia chinensis [Baker 1980a]
- Benzyloxycarbonyl-Lys methyl ester + H2O -> Benzyloxycarbonyl-Lys + methanol; Actinidia chinensis [Baker 1980a]
- benzyloxycarbonyl-Lys p-nitrophenyl ester + H2O -> benzyloxycarbonyl-Lys + 4-nitrophenol; Actinidia chinensis [Baker 1980a]
- benzyloxycarbonyl-Phe-Arg-7-amido-4-methylcoumarin + H2O -> ?; Actinidia chinensis, Actinidia deliciosa [Nieuwenhuizen 2007]
- butyloxycarbonyl-Phe-NH-CH2CN + H2O -> ?; Actinidia chinensis [Brocklehurst 1989]
- casein + H2O -> ?; Actinidia chinensis, Actinidia deliciosa [Lee 2007, Cavic 2012, Cavic 2014, Homaei 2015, Grozdanovic 2016]
- casein + H2O -> ? (efficiently hydrolized in acidic pHs); Actinidia deliciosa, Actinidia deliciosa cv. Hayward [Chalabi 2014]
- Collagen + H2O -> ? (efficiently hydrolized at neutral or mild basic pH); Actinidia deliciosa, Actinidia deliciosa cv. Hayward [Chalabi 2014]
- Collagen type I + H2O -> ? (actinidain cleaves between Gly1032 and Gly1033, limited hydrolysis by actinidain protease produces monomeric collagen, which consisted almost entirely of alpha1 and alpha2 chains); Actinidia deliciosa [Kunii 2010]
- Collagen type I + H2O -> ? (actinidin can hydrolyze collagen types I and II at neutral and alkaline pH); Actinidia deliciosa [Mostafaie 2008]
- Collagen type I + H2O -> ? (the hydrolysis of types I and II collagen by actinidin under different pH conditions is monitored by SDS-PAGE: good digestion of type I collagen at pH 7 (phosphate buffer) or pH 8.5 (Tris-HCl buffer). In citrate buffer (pH 5.5), actinidin digests more than half of the collagen type I, but in acetate buffer (pH 4), the enzyme does not hydrolyze this substrate); Actinidia deliciosa [Mostafaie 2008]
- collagen type II + H2O -> ? (actinidin can hydrolyze collagen types I and II at neutral and alkaline pH); Actinidia deliciosa [Mostafaie 2008]
- collagen type II + H2O -> ? (the hydrolysis of types I and II collagen by actinidin under different pH conditions is monitored by SDS-PAGE: good digestion of type I collagen at pH 7 (phosphate buffer) or pH 8.5 (Tris-HCl buffer). In citrate buffer (pH 5.5), or acetate buffer (pH 4), the enzyme does not hydrolyze this substrate); Actinidia deliciosa [Mostafaie 2008]
- ethyl 2-pyridyl disulfide + H2O -> ? (reactivity probe, analysis of temperature-dependence of reaction kinetics); Actinidia chinensis [Gul 2006]
- Fibrinogen + H2O -> ? (efficiently hydrolized at neutral or mild basic pH); Actinidia deliciosa, Actinidia deliciosa cv. Hayward [Chalabi 2014]
- Gelatin + H2O -> ?; Actinidia chinensis, Actinidia deliciosa [McDowall 1970, Nieuwenhuizen 2012]
- Hemoglobin + H2O -> ?; Actinidia chinensis [Aminlari 2009]
- human occludin + H2O -> ? (human occludin is fragmented, and putative Act d1 cleavage sites are identified in extracellular loops of human occludin); Actinidia deliciosa [Grozdanovic 2016]
- Insulin B-chain + H2O -> ? (the enzyme cleaves most readily the carboxyl peptide bonds of those residues of the B-chain acylated by large hydrophobic residues - Val, Leu, or Phe, but not Tyr - and also the Arg22-Gly23 bond); Actinidia chinensis [McDowall 1973]
- mechanism; products: (not stated); Actinidia chinensis [Reid 1998]
- N-acetyl-L-Phe-Gly methyl ester + H2O -> ? (stopped-flow spectral analysis of increasing content of co-solvent acetonitrile on kinetics); Actinidia chinensis [Reid 2004]
- N-acetyl-Phe-Gly methyl thionoester + H2O -> ?; Actinidia chinensis [Brocklehurst 1989]
- N-alpha-benzyloxycarbonyl-L-lysine 4-nitrophenyl ester + H2O -> N-alpha-benzyloxycarbonyl-L-lysine + 4-nitrophenol; Actinidia deliciosa, Actinidia deliciosa cv. Hayward [Chalabi 2014]
- Nalpha-benzoyl-L-Arg p-nitroanilide + H2O -> Nalpha-benzoyl-L-Arg + 4-nitroaniline; Actinidia chinensis [Salih 1987, Baker 1980a]
- Nalpha-benzyloxycarbonyl-L-Lys 4-nitrophenyl ester + H2O -> Nalpha-benzyloxycarbonyl-L-Lys + 4-nitrophenol; Actinidia deliciosa [Morimoto 2006]
- Nalpha-benzyloxycarbonyl-L-Lys p-nitrophenyl ester + H2O -> Nalpha-benzyloxycarbonyl-L-Lys + 4-nitrophenol; Actinidia chinensis [Brocklehurst 1981, Boland 1973, Boland 1972]
- occludin + H2O -> ?; Actinidia deliciosa [Cavic 2014]
- p-toluene-sulphonyl-L-glutamine p-nitrophenyl ester + H2O -> p-toluene-sulphonyl-L-glutamine + 4-nitrophenol; Actinidia chinensis [McDowall 1970]
- sheep IgG + H2O -> ? (actinidin is ineffective on the heavy chain but has limited effects on the light chain); Actinidia deliciosa, Actinidia deliciosa cv. Hayward [Chalabi 2014]
- succinylcasein + H2O -> ?; Actinidia chinensis [Sugiyama 1996]
- Tosyl-Arg methyl ester + H2O -> Tosyl-Arg + methanol; Actinidia chinensis [Baker 1980a]

Metals and ions:
- actinidin is not dependent on cadmium; Actinidia arguta [Yogavel 2010]

Activators (+):
- dithiothreitol (activates); Actinidia chinensis [Sugiyama 1996]
- L-cysteine (for activation of actinidin, 52 mM L-cysteine is added to the sample and the preparation incubated for 1 h at 45°C); Actinidia deliciosa [Cavic 2012]
- L-cysteine (the enzyme is activated in 20 mM potassium phosphate buffer, pH 6.5 containing 52 mM L-cysteine and 2 mM EDTA (1:1 (v/v)) for 1 h at 45°C); Actinidia deliciosa [Grozdanovic 2012]

Inhibitors (-):
- 1-(L-trans-epoxysuccinylleucylamino)-4-guanidinobutane; Actinidia chinensis [Sugiyama 1996]
- 1-(L-trans-epoxysuccinylleucylamino)-4-guanidinobutane (potent, highly selective, irreversible); Actinidia chinensis [Varughese 1992]
- 4,4'-dithiodipyridine; Actinidia chinensis [McDowall 1970]
- 5,5'-dithiobis(2-nitrobenzoic acid); Actinidia chinensis [McDowall 1970]
- Ba2+ (addition leads to inhibition of free actinidin whereas immobilized actinidin shows a much weaker inhibition); Actinidia deliciosa [Homaei 2015]
- Ca2+ (addition leads to inhibition of free actinidin whereas immobilized actinidin shows a much weaker inhibition); Actinidia deliciosa [Homaei 2015]
- Cd2+; Actinidia chinensis [Sugiyama 1996]
- Co2+ (addition leads to inhibition of free actinidin whereas immobilized actinidin shows a much weaker inhibition); Actinidia deliciosa [Homaei 2015]
- Cu2+; Actinidia chinensis [Sugiyama 1996]
- cystatin (hybrids of chicken cystatin with human kininogen domain 2 sequences exhibit improved inhibition); Actinidia chinensis [Auerswald 1996]
- cystatin C recombinant inhibitor expressed in E. coli; Actinidia chinensis [Lindahl 1992]
- E-64; Actinidia deliciosa [Martin 2017]
- Fe2+ (addition leads to inhibition of free actinidin whereas immobilized actinidin shows a much weaker inhibition); Actinidia deliciosa [Homaei 2015]
- Hg2+; Actinidia chinensis [Sugiyama 1996]
- human kininogen domain 2 (hybrids of chicken cystatin with human kininogen domain 2 sequences exhibit improved inhibition); Actinidia chinensis [Auerswald 1996]
- iodoacetate; Actinidia chinensis [McDowall 1970]
- KCl (minimal activity at 0.5-0.8 M, depending on substrate concentration. Minimal activity is 50-70% of the acitivity in absence of salt, with increase in KM-value and decrease in kcat-value. Slight reactivation above 0.8 M); Actinidia deliciosa [Morimoto 2006]
- L-kininogen; Actinidia chinensis [Auerswald 1996]
- leupeptin; Actinidia chinensis [Sugiyama 1996]
- LiCl (minimal activity at 1.0-1.5 M, depending on substrate concentration. Minimal activity is 50-70% of the acitivity in absence of salt, with increase in KM-value and decrease in kcat-value. Slight reactivation above 1.5 M); Actinidia deliciosa [Morimoto 2006]
- Mg2+ (addition leads to inhibition of free actinidin whereas immobilized actinidin shows a much weaker inhibition); Actinidia deliciosa [Homaei 2015]
- Mn2+ (addition leads to inhibition of free actinidin whereas immobilized actinidin shows a much weaker inhibition); Actinidia deliciosa [Homaei 2015]
- N-(trans-epoxysuccinyl)-L-leucine 4-guanidinobutylamide (conformational mobility of actinidin changes upon binding of the inhibitor E-64, leading to a sequence of events that enables water and ions to protrude into a newly formed cavity of the inhibited enzyme); Actinidia deliciosa [Grozdanovic 2013]
- N-(trans-epoxysuccinyl)-L-leucine 4-guanidinobutylamide (in contrast to actinidin without inhibitor, the actinidinE-64 complex starts degrading 15 min after incubation in simulated gastric fluid (SGF) and is fully degraded after 60 min of incubation. In addition transition maximum temperature (Tm) of the actinidin-inhibitor complex is 61°C in contrast to Tm: 73.9° of actinidin without inhibitor); Actinidia deliciosa [Grozdanovic 2014]
- N-acetyl-L-Arg; Actinidia chinensis [Boland 1972]
- N-benzoyl-L-Arg; Actinidia chinensis [Boland 1972]
- N-benzoyl-L-Arg ethyl ester; Actinidia chinensis [Boland 1972]
- NaCl (minimal activity at 0.5-1.2 M, depending on substrate concentration. Minimal activity is 50-70% of the acitivity in absence of salt, with increase in KM-value and decrease in kcat-value. Slight reactivation above 1.2 M); Actinidia deliciosa [Morimoto 2006]
- PCMB; Actinidia chinensis [Sugiyama 1996]
- Zn2+; Actinidia chinensis [Sugiyama 1996]
- Zn2+ (addition leads to inhibition of free actinidin whereas immobilized actinidin shows a much weaker inhibition); Actinidia deliciosa [Homaei 2015]

Ki:
- 0.13 mM for LiCl (25°C, pH 6.5); Actinidia deliciosa [Morimoto 2006]
- 0.35 mM for KCl (25°C, pH 6.5); Actinidia deliciosa [Morimoto 2006]
- 0.43 mM for NaCl (25°C, pH 6.5); Actinidia deliciosa [Morimoto 2006]

KM:
- pH-dependence of Km-value; Actinidia chinensis [Boland 1973]
- 0.0125 mM for casein (pH 8.5, 20°C, free actinidin); Actinidia deliciosa [Homaei 2015]
- 0.01592 mM for casein (pH 8.5, 20°C, immobilized actinidin); Actinidia deliciosa [Homaei 2015]
- 0.022 mM for benzyloxycarbonyl-Lys p-nitrophenyl ester; Actinidia chinensis [Baker 1980a]
- 0.0262 mM for Nalpha-benzyloxycarbonyl-L-Lys p-nitrophenyl ester; Actinidia chinensis [Brocklehurst 1981]
- 0.044 mM for butyloxycarbonyl-Phe-NH-CH2CN; Actinidia chinensis [Baker 1980a]
- 0.0582 mM for N-alpha-benzyloxycarbonyl-L-lysine 4-nitrophenyl ester (pH 6.5, 27°C, Vmax: 2.14 miroM/sec); Actinidia deliciosa [Chalabi 2014]
- 0.12 mM for benzyloxycarbonyl-Gly p-nitrophenyl ester; Actinidia chinensis [Baker 1980a]
- 0.25 mM for N-acetyl-L-Phe-Gly methyl ester (above 0.25 mM, at 4.3% acetonitrile, 25°C, pH 5.3, parameter for pre-steady-state acylation phase); Actinidia chinensis [Reid 2004]
- 0.31 mM for benzoyl-Gly p-nitrophenyl ester; Actinidia chinensis [Baker 1980a]
- 0.543 mM for N-acetyl-L-Phe-Gly methyl ester (25°C, pH 5.3, 8.3% acetonitrile parameter for pre-steady-state acylation phase); Actinidia chinensis [Reid 2004]
- 0.893 mM for N-acetyl-L-Phe-Gly methyl ester (25°C, pH 5.3, 16.7% acetonitrile, parameter for pre-steady-state acylation phase); Actinidia chinensis [Reid 2004]
- 1.8 mM for Nalpha-benzoyl-L-Arg p-nitroanilide; Actinidia chinensis [Baker 1980a]
- 1.8 mM for Nalpha-benzoyl-L-Arg p-nitroanilide (pH 7.1); Actinidia chinensis [Salih 1987]
- 11.2 mM for Nalpha-benzoyl-L-Arg p-nitroanilide (pH 9.5); Actinidia chinensis [Salih 1987]
- 2.6 mM for Nalpha-benzoyl-L-Arg p-nitroanilide (pH 4.2); Actinidia chinensis [Salih 1987]
- 21 mM for benzoyl-Lys methyl ester (benzoyl-L-Lys methyl ester); Actinidia chinensis [Baker 1980a]
- 61 mM for benzoyl-Arg ethyl ester; Actinidia chinensis [Baker 1980a]
- 78 mM for acetyl-Lys methyl ester; Actinidia chinensis [Baker 1980a]
- 89 mM for benzoyl-L-Arg ethyl ester (pH 5.6, 25°C, in 0.3 M KCl); Actinidia chinensis [McDowall 1970]

References:
[Brocklehurst 1989] Brocklehurst, K.; O'Driscoll, M.; Kowlessur, D.; Phillips, I.R.; Templeton, W.; Thomas, E.W.; Topham, C.M.; Wharton, C.W. The interplay of electrostatic and binding interactions determining active centre chemistry and catalytic activity in actinidin and papain [letter (1989), Biochem. J., 257, 309-310.
[Sugiyama 1996] Sugiyama, S.; Ohtsuki, K.; Sato, K.; Kawabata, M. Purification and characterization of six kiwifruit proteases isolated with two ion-exchange resins, Toyopearl-Super Q and Bakerbond WP-PEI (1996), Biosci. Biotechnol. Biochem., 60, 1994-2000.
[Salih 1987] Salih, E.; Malthouse, J.P.G.; Kowlessur, S.; Jarvis, M.; O'Driscoll, M.; Brocklehurst, K. Differences in the chemical and catalytic characteristics of two crystallographically identical enzyme catalytic sites. Characterization of actinidin and papain by a combination of pH-dependent substrate catalysis kinetics and reactivity probe studies tar (1987), Biochem. J., 247, 181-193.
[Kaneda 1987] Kaneda, M.; Tomita, Y.; Tominaga, N. Photochemical oxidation of actinidin, a thiol protease from Actinidia chinensis (1987), Experientia, 43, 318-319.
[Baker 1981] Baker, E.N. Comparison of the refined structures of two sulphhydryl proteases: actinidin and papain (1981), Struct. Stud. Mol. Biol. Interest (Dodson, G. ; Glusker, J. P. ; Sayre, D. , eds. ), , 339-349.
[Brocklehurst 1981] Brocklehurst, K.; Baines, B.S.; Malthouse, J.P.G. Differences in the interaction of the catalytic groups of the active centres of actinidin and papain. Rapid purification of fully active actinidin by covalent chromatography and characterization of its active centre by use of two-protonic-state reactivity probes (1981), Biochem. J., 197, 739-746.
[Baker 1980a] Baker, E.N.; Boland, M.J.; Calder, P.C.; Hardman, M.J. The specificity of actinidin and its relationship to the structure of the enzyme (1980), Biochim. Biophys. Acta, 616, 30-34.
[Baker 1980b] Baker, E.N. Structure of actinidin after refinement at 1.7 A resolution (1980), J. Mol. Biol., 141, 441-484.
[Carne 1978] Carne, A.; Moore, C.H. The amino acid sequence of the tryptic peptides from actinidin, a proteolytic enzyme from the fruit of Actinidia chinensis (1978), Biochem. J., 173, 73-83.
[Boland 1973] Boland, M.J.; Hardman, M.J. The actinidin-catalysed hydrolysis of N-a-benzyloxycarbonyl-L-lysine p-nitrophenyl ester. pH dependence and mechanism (1973), Eur. J. Biochem., 36, 575-582.
[McDowall 1973] McDowall, M.A. The action of proteinase A 2 of Actinidia chinensis on the B-chain of oxidized insulin (1973), Biochim. Biophys. Acta, 293, 226-231.
[Baker 1977] Baker, E.N. Structure of actinidin: details of the polypeptide chain conformation and active site from an electron density map at 2-8 A resolution (1977), J. Mol. Biol., 115, 263-277.
[Baker 1976] Baker, E.N. The structure of actinidin at 5-5 A resolution (1976), J. Mol. Biol., 101, 185-196.
[Baker 1973] Baker, E.N. Preliminary crystallographic data for actinidin, a thiol protease from Actinidia chinensis (1973), J. Mol. Biol., 74, 411-412.
[Boland 1972] Boland, M.J.; Hardman, M.J. Kinetic studies on the thiol protease from Actinidia chinensis (1972), FEBS Lett., 27, 282-284.
[McDowall 1970] McDowall, M.A. Anionic proteinase from Actinidia chinensis. Preparation and properties of the crystalline enzyme (1970), Eur. J. Biochem., 14, 214-221.
[Auerswald 1996] Auerswald, E.A.; Nไgler, D.K.; Gross, S.; Assfalg-Machleidt, I.; Stubbs, M.T.; Eckerskorn, C.; Machleidt, W.; Fritz, H. Hybrids of chicken cystatin with human kininogen domain 2 sequences exhibit novel inhibition of calpain, improved inhibition of actinidin and impaired inhibition of papain, cathepsin L and cathepsin B (1996), Eur. J. Biochem., 235, 534-542.
[Lindahl 1992] Lindahl, P.; Abrahamson, M.; Björk, I. Interaction of recombinant human cystatin C with the cysteine proteinases papain and actinidin (1992), Biochem. J., 281, 49-55.
[Reid 1998] Reid, J.D.; Sreedharan, S.; Cole, A.; Maskell, S.; Bokth, A.; Thomas, E.W.; Brocklehurst, K. Detection of a free enzyme isomerisation in actinidin catalysed hydrolysis (1998), Biochem. Soc. Trans., 26, S173.
[Tello-Solis 1995] Tello-Solis, S.R.; Valle-Guadarrama, M.E.; Hernandez-Arana, A. Purification and circular dichroism studies of multiple forms of actinidin from Actinidia chinensis (kiwifruit) (1995), Plant Sci., 106, 227-232.
[Varughese 1992] Varughese, K.J.; Su, Y.; Cromwell, D.; Hasnain, S.; Xuong, N. Crystal structure of an actinidin-E-64 complex (1992), Biochemistry, 31, 5172-5176.
[Pastorello 1998] Pastorello, E.A.; Conti, A.; Pravettoni, V.; Farioli, L.; Rivolta, F.; Ansaloni, R.; Ispano, M.; Incorvais, C.; Giuffrida, M.G.; Ortolani, C. Identification of actinidin as the major allergen of kiwi fruit (1998), J. Allergy Clin. Immunol., 101, 531-537.
[Morimoto 2004] Morimoto, K.; Kunii, S.; Hamano, K.; Tonomura, B. Preparation and structural analysis of actinidain-processed atelocollagen of yellowfin tuna (Thunnus albacares) (2004), Biosci. Biotechnol. Biochem., 68, 861-867.
[Reid 2004] Reid, J.D.; Hussain, S.; Bailey, T.S.; Sonkaria, S.; Sreedharan, S.K.; Thomas, E.W.; Resmini, M.; Brocklehurst, K. Isomerization of the uncomplexed actinidin molecule: kinetic accessibility of additional steps in enzyme catalysis provided by solvent perturbation (2004), Biochem. J., 378, 699-703.
[Gul 2006] Gul, S.; Mellor, G.W.; Thomas, E.W.; Brocklehurst, K. Temperature-dependences of the kinetics of reactions of papain and actinidin with a series of reactivity probes differing in key molecular recognition features (2006), Biochem. J., 396, 17-21.
[Morimoto 2006] Morimoto, K.; Furuta, E.; Hashimoto, H.; Inouye, K. Effects of high concentration of salts on the esterase activity and structure of a kiwifruit peptidase, actinidain (2006), J. Biochem., 139, 1065-1071.
[Mostafaie 2008] Mostafaie, A.; Bidmeshkipour, A.; Shirvani, Z.; Mansouri, K.; Chalabi, M. Kiwifruit actinidin: a proper new collagenase for isolation of cells from different tissues (2008), Appl. Biochem. Biotechnol., 144, 123-131.
[Lucas 2007] Lucas, J.S.; Nieuwenhuizen, N.J.; Atkinson, R.G.; Macrae, E.A.; Cochrane, S.A.; Warner, J.O.; Hourihane, J.O. Kiwifruit allergy: actinidin is not a major allergen in the United Kingdom (2007), Clin. Exp. Allergy, 37, 1340-1348.
[Lee 2007] Lee, N.K.; Hahm, Y.T. Isolation of cysteine protease actinidin gene from Chinese wild kiwifruit and its expression in Escherichia coli (2007), Food Sci. Biotechnol., 16, 294-298.
[Nieuwenhuizen 2007] Nieuwenhuizen, N.J.; Beuning, L.L.; Sutherland, P.W.; Sharma, N.N.; Cooney, J.M.; Bieleski, L.R.; Schroeder, R.; MacRae, E.A.; Atkinson, R.G. Identification and characterisation of acidic and novel basic forms of actinidin, the highly abundant cysteine protease from kiwifruit (2007), Funct. Plant Biol., 34, 946-961.
[Stepek 2006] Stepek, G.; Lowe, A.E.; Buttle, D.J.; Duce, I.R.; Behnke, J.M. In vitro and in vivo anthelmintic efficacy of plant cysteine proteinases against the rodent gastrointestinal nematode, Trichuris muris (2006), Parasitology, 132, 681-689.
[Palacin 2008] Palacin, A.; Rodriguez, J.; Blanco, C.; Lopez-Torrejon, G.; Sanchez-Monge, R.; Varela, J.; Jimenez, M.A.; Cumplido, J.; Carrillo, T.; Crespo, J.F.; Salcedo, G. Immunoglobulin E recognition patterns to purified Kiwifruit (Actinidinia deliciosa) allergens in patients sensitized to Kiwi with different clinical symptoms (2008), Clin. Exp. Allergy, 38, 1220-1228.
[Tuppo 2008] Tuppo, L.; Giangrieco, I.; Palazzo, P.; Bernardi, M.L.; Scala, E.; Carratore, V.; Tamburrini, M.; Mari, A.; Ciardiello, M.A. Kiwellin, a modular protein from green and gold kiwi fruits: evidence of in vivo and in vitro processing and IgE binding (2008), J. Agric. Food Chem., 56, 3812-3817.
[Oberhuber 2008] Oberhuber, C.; Bulley, S.M.; Ballmer-Weber, B.K.; Bublin, M.; Gaier, S.; DeWitt, A.M.; Briza, P.; Hofstetter, G.; Lidholm, J.; Vieths, S.; Hoffmann-Sommergruber, K. Characterization of Bet v 1-related allergens from kiwifruit relevant for patients with combined kiwifruit and birch pollen allergy (2008), Mol. Nutr. Food Res., 52 Suppl 2, S230-S240.
[Bublin 2008] Bublin, M.; Radauer, C.; Knulst, A.; Wagner, S.; Scheiner, O.; Mackie, A.R.; Mills, E.N.; Breiteneder, H. Effects of gastrointestinal digestion and heating on the allergenicity of the kiwi allergens Act d 1, actinidin, and Act d 2, a thaumatin-like protein (2008), Mol. Nutr. Food Res., 52, 1130-1139.
[Bublin 2010] Bublin, M.; Pfister, M.; Radauer, C.; Oberhuber, C.; Bulley, S.; Dewitt, A.M.; Lidholm, J.; Reese, G.; Vieths, S.; Breiteneder, H.; Hoffmann-Sommergruber, K.; Ballmer-Weber, B.K. Component-resolved diagnosis of kiwifruit allergy with purified natural and recombinant kiwifruit allergens (2010), J. Allergy Clin. Immunol., 125; 687-94, 694.e1.
[Morimoto 2009] Morimoto, K.; Kawabata, K.; Kunii, S.; Hamano, K.; Saito, T.; Tonomura, B. Characterization of type I collagen fibril formation using thioflavin T fluorescent dye (2009), J. Biochem., 145, 677-684.
[Kunii 2010] Kunii, S.; Morimoto, K.; Nagai, K.; Saito, T.; Sato, K.; Tonomura, B. Actinidain-hydrolyzed type I collagen reveals a crucial amino acid sequence in fibril formation (2010), J. Biol. Chem., 285, 17465-17470.
[Aminlari 2009] Aminlari, M.; Shekarforoush, S.S.; Gheisari, H.R.; Golestan, L. Effect of actinidin on the protein solubility, water holding capacity, texture, electrophoretic pattern of beef, and on the quality attributes of a sausage product (2009), J. Food Sci., 74, C221-C226.
[Yogavel 2010] Yogavel, M.; Nithya, N.; Suzuki, A.; Sugiyama, Y.; Yamane, T.; Velmurugan, D.; Sharma, A. Structural analysis of actinidin and a comparison of cadmium and sulfur anomalous signals from actinidin crystals measured using in-house copper- and chromium-anode X-ray sources (2010), Acta Crystallogr. Sect. D, 66, 1323-1333.
[Grozdanovic 2012] Grozdanovic, M.; Popovic, M.; Polovic, N.; Burazer, L.; Vuckovic, O.; Atanaskovic-Markovic, M.; Lindner, B.; Petersen, A.; Gavrovic-Jankulovic, M. Evaluation of IgE reactivity of active and thermally inactivated actinidin, a biomarker of kiwifruit allergy (2012), Food Chem. Toxicol., 50, 1013-1018.
[Cavic 2012] Cavic, M.; Grozdanovic, M.; Bajic, A.; Srdic-Rajic, T.; Andus, P.R.; Gavrovic-Jankulovic, M. Actinidin, a protease from kiwifruit, induces changes in morphology and adhesion of T84 intestinal epithelial cells (2012), Phytochemistry, 77, 46-52.
[Nieuwenhuizen 2012] Nieuwenhuizen, N.J.; Maddumage, R.; Tsang, G.K.; Fraser, L.G.; Cooney, J.M.; De Silva, H.N.; Green, S.; Richardson, K.A.; Atkinson, R.G. Mapping, complementation, and targets of the cysteine protease actinidin in kiwifruit (2012), Plant Physiol., 158, 376-388.
[Chalabi 2014] Chalabi, M.; Khademi, F.; Yarani, R.; Mostafaie, A. Proteolytic activities of kiwifruit actinidin (Actinidia deliciosa cv. Hayward) on different fibrous and globular proteins: a comparative study of actinidin with papain (2014), Appl. Biochem. Biotechnol., 172, 4025-4037.
[Grozdanovic 2013] Grozdanovic, M.M.; Drakulic, B.J.; Gavrovic-Jankulovic, M. Conformational mobility of active and E-64-inhibited actinidin (2013), Biochim. Biophys. Acta, 1830, 4790-4799.
[Puglisi 2014] Puglisi, I.; Petrone, G.; Lo Piero, A. A kiwi juice aqueous solution as coagulant of bovine milk and its potential in Mozzarella cheese manufacture (2014), Food Bioprod. Process., 92, 67-72.
[Cavic 2014] Cavic, M.; Grozdanovic, M.M.; Bajic, A.; Jankovic, R.; Andjus, P.R.; Gavrovic-Jankulovic, M. The effect of kiwifruit (Actinidia deliciosa) cysteine protease actinidin on the occludin tight junction network in T84 intestinal epithelial cells (2014), Food Chem. Toxicol., 72, 61-68.
[Homaei 2015] Homaei, A.; Etemadipour, R. Improving the activity and stability of actinidin by immobilization on gold nanorods (2015), Int. J. Biol. Macromol., 72, 1176-1181.
[Dearman 2014] Dearman, R.J.; Beresford, L.; Foster, E.S.; McClain, S.; Kimber, I. Characterization of the allergenic potential of proteins: an assessment of the kiwifruit allergen actinidin (2014), J. Appl. Toxicol., 34, 489-497.
[Grozdanovic 2014] Grozdanovic, M.M.; Ostojic, S.; Aleksic, I.; Andjelkovic, U.; Petersen, A.; Gavrovic-Jankulovic, M. Active actinidin retains function upon gastro-intestinal digestion and is more thermostable than the E-64-inhibited counterpart (2014), J. Sci. Food Agric., 94, 3046-3052.
[Mugita 2017] Mugita, N.; Nambu, T.; Takahashi, K.; Wang, P.L.; Komasa, Y. Proteases, actinidin, papain and trypsin reduce oral biofilm on the tongue in elderly subjects and in vitro (2017), Arch. Oral Biol., 82, 233-240 .
[Grozdanovic 2016] Grozdanovic, M.M.; Cavic, M.; Nesic, A.; Andjelkovic, U.; Akbari, P.; Smit, J.J.; Gavrovic-Jankulovic, M. Kiwifruit cysteine protease actinidin compromises the intestinal barrier by disrupting tight junctions (2016), Biochim. Biophys. Acta, 1860, 516-526 .
[Martin 2017] Martin, H.; Cordiner, S.B.; McGhie, T.K. Kiwifruit actinidin digests salivary amylase but not gastric lipase (2017), Food Funct., 8, 3339-3345 .
[Ahmad 2019] Ahmad, T.; Ismail, A.; Ahmad, S.; Khalil, K.; Teik Kee, L.; Awad, E.; Sazili, A. Physicochemical characteristics and molecular structures of gelatin extracted from bovine skin effects of actinidin and papain enzymes pretreatment (2019), Int. J. Food Prop., 22, 138-153 .
[Zhu 2018] Zhu, X.; Kaur, L.; Boland, M. Thermal inactivation of actinidin as affected by meat matrix (2018), Meat Sci., 145, 238-244 .